1-(4-(6-bromobenzo(1,3)dioxol-5-yl)-3a,4,5,9b-tetrahydro-3H-cyclopenta(c)quinolin-8-yl)ethanone
Rattus norvegicus, Comparative Toxicogenomics Database, MeSH C517943

1-(4-(6-bromobenzo(1,3)dioxol-5-yl)-3a,4,5,9b-tetrahydro-3H-cyclopenta(c)quinolin-8-yl)ethanone results in increased activity of protein:
- Ache (PMID 31034797)

Interactions in context:
- AG 1879 inhibits the reaction [[EGF protein co-treated with 1-(4-(6-bromobenzo(1,3)dioxol-5-yl)-3a,4,5,9b-tetrahydro-3H-cyclopenta(c)quinolin-8-yl)ethanone] results in decreased activity of ABCC2 protein] (PMID 25813982)
- Dideoxyadenosine inhibits the reaction [[EGF protein co-treated with 1-(4-(6-bromobenzo(1,3)dioxol-5-yl)-3a,4,5,9b-tetrahydro-3H-cyclopenta(c)quinolin-8-yl)ethanone] results in decreased activity of ABCC2 protein] (PMID 25813982)
- [EGF protein co-treated with 1-(4-(6-bromobenzo(1,3)dioxol-5-yl)-3a,4,5,9b-tetrahydro-3H-cyclopenta(c)quinolin-8-yl)ethanone] results in decreased activity of ABCC2 protein (PMID 25813982)
- Protein Kinase Inhibitors inhibits the reaction [[EGF protein co-treated with 1-(4-(6-bromobenzo(1,3)dioxol-5-yl)-3a,4,5,9b-tetrahydro-3H-cyclopenta(c)quinolin-8-yl)ethanone] results in decreased activity of ABCC2 protein] (PMID 25813982)
- 4-(6-bromo-1,3-benzodioxol-5-yl)-3a,4,5,9b-3H-cyclopenta(c)quinoline inhibits the reaction [1-(4-(6-bromobenzo(1,3)dioxol-5-yl)-3a,4,5,9b-tetrahydro-3H-cyclopenta(c)quinolin-8-yl)ethanone results in increased activity of ACHE protein] (PMID 31034797)
- [1-(4-(6-bromobenzo(1,3)dioxol-5-yl)-3a,4,5,9b-tetrahydro-3H-cyclopenta(c)quinolin-8-yl)ethanone binds to and results in increased activity of GPER1 protein] which results in increased phosphorylation of and results in increased activity of EGFR protein (PMID 22645130)
- [1-(4-(6-bromobenzo(1,3)dioxol-5-yl)-3a,4,5,9b-tetrahydro-3H-cyclopenta(c)quinolin-8-yl)ethanone binds to and results in increased activity of GPER1 protein] which results in decreased susceptibility to Manganese (PMID 22645130)
- [1-(4-(6-bromobenzo(1,3)dioxol-5-yl)-3a,4,5,9b-tetrahydro-3H-cyclopenta(c)quinolin-8-yl)ethanone binds to and results in increased activity of GPER1 protein] which results in increased activity of SLC1A2 mRNA (PMID 22645130)
- [1-(4-(6-bromobenzo(1,3)dioxol-5-yl)-3a,4,5,9b-tetrahydro-3H-cyclopenta(c)quinolin-8-yl)ethanone binds to and results in increased activity of GPER1 protein] which results in increased expression of SLC1A2 mRNA (PMID 22645130)
- [1-(4-(6-bromobenzo(1,3)dioxol-5-yl)-3a,4,5,9b-tetrahydro-3H-cyclopenta(c)quinolin-8-yl)ethanone binds to and results in increased activity of GPER1 protein] which results in increased expression of SLC1A2 protein (PMID 22645130)
- [1-(4-(6-bromobenzo(1,3)dioxol-5-yl)-3a,4,5,9b-tetrahydro-3H-cyclopenta(c)quinolin-8-yl)ethanone binds to and results in increased activity of GPER1 protein] which results in increased expression of SLC1A3 mRNA (PMID 22645130)
- [1-(4-(6-bromobenzo(1,3)dioxol-5-yl)-3a,4,5,9b-tetrahydro-3H-cyclopenta(c)quinolin-8-yl)ethanone binds to and results in increased activity of GPER1 protein] which results in increased expression of SLC1A3 protein (PMID 22645130)
- [1-(4-(6-bromobenzo(1,3)dioxol-5-yl)-3a,4,5,9b-tetrahydro-3H-cyclopenta(c)quinolin-8-yl)ethanone binds to and results in increased activity of GPER1 protein] which results in increased phosphorylation of and results in increased activity of MAPK1 protein (PMID 22645130)
- [1-(4-(6-bromobenzo(1,3)dioxol-5-yl)-3a,4,5,9b-tetrahydro-3H-cyclopenta(c)quinolin-8-yl)ethanone binds to and results in increased activity of GPER1 protein] which results in increased phosphorylation of and results in increased activity of MAPK3 protein (PMID 22645130)
- 2-(2-amino-3-methoxyphenyl)-4H-1-benzopyran-4-one inhibits the reaction [[1-(4-(6-bromobenzo(1,3)dioxol-5-yl)-3a,4,5,9b-tetrahydro-3H-cyclopenta(c)quinolin-8-yl)ethanone binds to and results in increased activity of GPER1 protein] which results in increased expression of SLC1A2 protein] (PMID 22645130)
- 2-(4-morpholinyl)-8-phenyl-4H-1-benzopyran-4-one inhibits the reaction [[1-(4-(6-bromobenzo(1,3)dioxol-5-yl)-3a,4,5,9b-tetrahydro-3H-cyclopenta(c)quinolin-8-yl)ethanone binds to and results in increased activity of GPER1 protein] which results in increased expression of SLC1A2 protein] (PMID 22645130)
- 4-(6-bromo-1,3-benzodioxol-5-yl)-3a,4,5,9b-3H-cyclopenta(c)quinoline inhibits the reaction [[1-(4-(6-bromobenzo(1,3)dioxol-5-yl)-3a,4,5,9b-tetrahydro-3H-cyclopenta(c)quinolin-8-yl)ethanone binds to and results in increased activity of GPER1 protein] which results in increased expression of SLC1A2 protein] (PMID 22645130)
- AG 1879 inhibits the reaction [[1-(4-(6-bromobenzo(1,3)dioxol-5-yl)-3a,4,5,9b-tetrahydro-3H-cyclopenta(c)quinolin-8-yl)ethanone binds to and results in increased activity of GPER1 protein] which results in increased expression of SLC1A2 protein] (PMID 22645130)
- GPER1 protein affects the reaction [1-(4-(6-bromobenzo(1,3)dioxol-5-yl)-3a,4,5,9b-tetrahydro-3H-cyclopenta(c)quinolin-8-yl)ethanone results in increased expression of SLC1A2] (PMID 22645130)
- KT 5720 inhibits the reaction [[1-(4-(6-bromobenzo(1,3)dioxol-5-yl)-3a,4,5,9b-tetrahydro-3H-cyclopenta(c)quinolin-8-yl)ethanone binds to and results in increased activity of GPER1 protein] which results in increased expression of SLC1A2 protein] (PMID 22645130)
- N-(2-(4-bromocinnamylamino)ethyl)-5-isoquinolinesulfonamide inhibits the reaction [[1-(4-(6-bromobenzo(1,3)dioxol-5-yl)-3a,4,5,9b-tetrahydro-3H-cyclopenta(c)quinolin-8-yl)ethanone binds to and results in increased activity of GPER1 protein] which results in increased expression of SLC1A2 mRNA] (PMID 22645130)
- N-(2-(4-bromocinnamylamino)ethyl)-5-isoquinolinesulfonamide inhibits the reaction [[1-(4-(6-bromobenzo(1,3)dioxol-5-yl)-3a,4,5,9b-tetrahydro-3H-cyclopenta(c)quinolin-8-yl)ethanone binds to and results in increased activity of GPER1 protein] which results in increased expression of SLC1A2 protein] (PMID 22645130)
- Pertussis Toxin inhibits the reaction [[1-(4-(6-bromobenzo(1,3)dioxol-5-yl)-3a,4,5,9b-tetrahydro-3H-cyclopenta(c)quinolin-8-yl)ethanone binds to and results in increased activity of GPER1 protein] which results in increased activity of SLC1A2 protein] (PMID 22645130)
- Pertussis Toxin inhibits the reaction [[1-(4-(6-bromobenzo(1,3)dioxol-5-yl)-3a,4,5,9b-tetrahydro-3H-cyclopenta(c)quinolin-8-yl)ethanone binds to and results in increased activity of GPER1 protein] which results in increased expression of SLC1A2 protein] (PMID 22645130)
- pyrrolidine dithiocarbamic acid inhibits the reaction [[1-(4-(6-bromobenzo(1,3)dioxol-5-yl)-3a,4,5,9b-tetrahydro-3H-cyclopenta(c)quinolin-8-yl)ethanone binds to and results in increased activity of GPER1 protein] which results in increased expression of SLC1A2 protein] (PMID 22645130)
- Quinazolines inhibits the reaction [[1-(4-(6-bromobenzo(1,3)dioxol-5-yl)-3a,4,5,9b-tetrahydro-3H-cyclopenta(c)quinolin-8-yl)ethanone binds to and results in increased activity of GPER1 protein] which results in increased expression of SLC1A2 protein] (PMID 22645130)
- RTKI cpd inhibits the reaction [[1-(4-(6-bromobenzo(1,3)dioxol-5-yl)-3a,4,5,9b-tetrahydro-3H-cyclopenta(c)quinolin-8-yl)ethanone binds to and results in increased activity of GPER1 protein] which results in increased expression of SLC1A2 protein] (PMID 22645130)
- 1-(4-(6-bromobenzo(1,3)dioxol-5-yl)-3a,4,5,9b-tetrahydro-3H-cyclopenta(c)quinolin-8-yl)ethanone promotes the reaction [NFKB1 protein binds to SLC1A2 promoter] (PMID 22645130)
- 1-(4-(6-bromobenzo(1,3)dioxol-5-yl)-3a,4,5,9b-tetrahydro-3H-cyclopenta(c)quinolin-8-yl)ethanone inhibits the reaction [Manganese affects the localization of RELA protein] (PMID 22645130)
- 1-(4-(6-bromobenzo(1,3)dioxol-5-yl)-3a,4,5,9b-tetrahydro-3H-cyclopenta(c)quinolin-8-yl)ethanone promotes the reaction [RELA protein binds to SLC1A2 promoter] (PMID 22645130)
- 1-(4-(6-bromobenzo(1,3)dioxol-5-yl)-3a,4,5,9b-tetrahydro-3H-cyclopenta(c)quinolin-8-yl)ethanone inhibits the reaction [Manganese results in decreased expression of SLC1A2 mRNA] (PMID 22645130)
- 1-(4-(6-bromobenzo(1,3)dioxol-5-yl)-3a,4,5,9b-tetrahydro-3H-cyclopenta(c)quinolin-8-yl)ethanone inhibits the reaction [Manganese results in decreased expression of SLC1A2 protein] (PMID 22645130)

Effects on cell and tissue processes:
- 1,3-bis(4-hydroxyphenyl)-4-methyl-5-(4-(2-piperidinylethoxy)phenol)-1H-pyrazole inhibits the reaction [1-(4-(6-bromobenzo(1,3)dioxol-5-yl)-3a,4,5,9b-tetrahydro-3H-cyclopenta(c)quinolin-8-yl)ethanone results in increased apoptotic process], in Insulin-Secreting Cells, Cell Line, Tumor (PMID 35461094)
- 1-(4-(6-bromobenzo(1,3)dioxol-5-yl)-3a,4,5,9b-tetrahydro-3H-cyclopenta(c)quinolin-8-yl)ethanone results in increased apoptotic process, in Insulin-Secreting Cells, Cell Line, Tumor (PMID 35461094)
- 4-(2-phenyl-5,7-bis(trifluoromethyl)pyrazolo(1,5-a)pyrimidin-3-yl)phenol inhibits the reaction [1-(4-(6-bromobenzo(1,3)dioxol-5-yl)-3a,4,5,9b-tetrahydro-3H-cyclopenta(c)quinolin-8-yl)ethanone results in increased apoptotic process], in Insulin-Secreting Cells, Cell Line, Tumor (PMID 35461094)
- Fulvestrant inhibits the reaction [1-(4-(6-bromobenzo(1,3)dioxol-5-yl)-3a,4,5,9b-tetrahydro-3H-cyclopenta(c)quinolin-8-yl)ethanone results in increased apoptotic process], in Insulin-Secreting Cells, Cell Line, Tumor (PMID 35461094)
